MNXR158287: Palmitoyl Coenzyme A Hydrolase

Reaction: 7Z-octadecenoic acid + CoA = (7Z)-octadecenoyl-CoA + H2O
Mass and charge balanced.

The same reaction in each source database:
- BiGG HMR_0272 (Palmitoyl Coenzyme A Hydrolase): Coenzyme A + H+ + 7Z-Octadecenoic Acid = H2O H2O + 7Z-Octadecenoyl Coenzyme A
